Caption: Binding of growth factors and cytokines to a receptor tyrosine kinase (RTK) located on the cell membrane activates class I PI3K, which is a heterodimer of p85 and a p110 isoform (p110α is illustrated here). The catalytic subunit of PI3K (p110α) phosphorylates phosphatidylinositol 4,5-biphosphate (PIP2), generating phosphatidylinositol (3,4,5)-triphosphate (PIP3). PIP3 activates protein kinase B (Akt), which subsequently triggers mTOR (mechanistic target of rapamycin) activity. Therapeutic targets that inhibit various components of this signaling pathway include the following: p110α inhibitor (alpelisib/BYL719), pan PI3K inhibitors (buparlisib/BKM120, copanlisib/BAY-80–6946, PX-866, and SF1126), dual PI3K/mTOR inhibitor (BEZ-253), Akt inhibitor (MK-2206), and mTOR inhibitors (sirolimus/rapamycin, everolimus, and temsirolimus).
Paper: Therapeutic Implications of the Genetic Landscape of Head and Neck Cancer. Janice Cho, et al. Semin Radiat Oncol. 2018 Jan;28(1):2-11. PMC6293987, F1
Pathway figure: Components of the phosphoinositide 3-kinase (PI3K) signaling pathway and its associated therapeutic targets
